Ortholog: competence protein ComFB
KEGG ortholog K02241
Symbol: comFB

Functional classification:
* KEGG Orthology (KO) > Brite Hierarchies > Protein families: signaling and cellular processes > Secretion system
* Secretion system > Type II secretion system > Competence-related DNA transformation transporter (DNA-T) core components

Genes in model organisms:
* Bacillus subtilis subsp. subtilis 168: comFB
